Glycolysis in Pelodictyon phaeoclathratiforme (strain DSM 5477 / BU-1)

Class: Carbohydrate degradation

Sub-pathway: D-glyceraldehyde 3-phosphate from glycerone phosphate
Step 1 of 1: Triosephosphate isomerase, gene tpiA (Ppha_1779), UniProt B4SBF7, EC 5.3.1.1
  D-glyceraldehyde 3-phosphate = dihydroxyacetone phosphate [RHEA:18585]
  Location: Cytoplasm
  Evidence for the pathway: by sequence model

Sub-pathway: pyruvate from D-glyceraldehyde 3-phosphate
Step 2 of 5: Phosphoglycerate kinase, gene pgk (Ppha_2906), UniProt B4SHF6, EC 2.7.2.3
  (2R)-3-phosphoglycerate + ATP = (2R)-3-phospho-glyceroyl phosphate + ADP [RHEA:14801]
  Location: Cytoplasm
  Evidence for the pathway: by sequence model
Step 3 of 5: 2,3-bisphosphoglycerate-dependent phosphoglycerate mutase, gene gpmA (Ppha_0780), UniProt B4SEI0, EC 5.4.2.11
  (2R)-2-phosphoglycerate = (2R)-3-phosphoglycerate [RHEA:15901]
  Function: Catalyzes the interconversion of 2-phosphoglycerate and 3-phosphoglycerate.
  Evidence for the pathway: by sequence model
Step 4 of 5: Enolase, gene eno (Ppha_2689), UniProt B4SGB2, EC 4.2.1.11
  (2R)-2-phosphoglycerate = phosphoenolpyruvate + H2O [RHEA:10164]
  Cofactors: Mg(2+)
  Location: Cytoplasm. Secreted. Cell surface
  Function: Catalyzes the reversible conversion of 2-phosphoglycerate (2-PG) into phosphoenolpyruvate (PEP). It is essential for the degradation of carbohydrates via glycolysis.
  Evidence for the pathway: by sequence model
